Pyridoxine 5'-phosphate biosynthesis in Colwellia psychrerythraea (strain 34H / ATCC BAA-681) (Vibrio psychroerythus)

Class: Cofactor biosynthesis

Sub-pathway: pyridoxine 5'-phosphate from D-erythrose 4-phosphate
Step 1 of 5: D-erythrose-4-phosphate dehydrogenase, gene epd (CPS_3873), UniProt Q47XD5, EC 1.2.1.72
  D-erythrose 4-phosphate + NAD(+) + H2O = 4-phospho-D-erythronate + NADH + 2 H(+) [RHEA:12056]
  Location: Cytoplasm
  Evidence for the pathway: by sequence model
Step 2 of 5: Erythronate-4-phosphate dehydrogenase, gene pdxB (CPS_3806), UniProt Q47XK1, EC 1.1.1.290
  4-phospho-D-erythronate + NAD(+) = (R)-3-hydroxy-2-oxo-4-phosphooxybutanoate + NADH + H(+) [RHEA:18829]
  Location: Cytoplasm
  Function: Catalyzes the oxidation of erythronate-4-phosphate to 3-hydroxy-2-oxo-4-phosphonooxybutanoate.
  Evidence for the pathway: by sequence model
Step 4 of 5: 4-hydroxythreonine-4-phosphate dehydrogenase, gene pdxA (CPS_4525), UniProt Q47VJ9, EC 1.1.1.262
  4-(phosphooxy)-L-threonine + NAD(+) = 3-amino-2-oxopropyl phosphate + CO2 + NADH [RHEA:32275]
  Cofactors: Zn(2+), Mg(2+), Co(2+)
  Location: Cytoplasm
  Evidence for the pathway: by sequence model
Step 5 of 5: Pyridoxine 5'-phosphate synthase, gene pdxJ (CPS_4119), UniProt Q47WP8, EC 2.6.99.2
  3-amino-2-oxopropyl phosphate + 1-deoxy-D-xylulose 5-phosphate = pyridoxine 5'-phosphate + phosphate + 2 H2O + H(+) [RHEA:15265]
  Location: Cytoplasm
  Evidence for the pathway: by sequence model
